Organism: Mus musculus
Source: CORUM 5.0

Subunits:
Il13
Il13ra2
Tmem219

Complex: Il13-Il13ra2-Tmem219 complex